didymin
Equus caballus, Comparative Toxicogenomics Database, MeSH C552234

Didymin results in decreased activity of protein:
- BCHE (PMID 31194956)
